Tetrahydrofolate interconversion in Mesorhizobium japonicum (strain LMG 29417 / CECT 9101 / MAFF 303099) (Mesorhizobium loti (strain MAFF 303099))

Class: One-carbon metabolism

Member: Formate--tetrahydrofolate ligase, gene fhs (mlr2763), UniProt Q98HQ4, EC 6.3.4.3
  (6S)-5,6,7,8-tetrahydrofolate + formate + ATP = (6R)-10-formyltetrahydrofolate + ADP + phosphate [RHEA:20221]
  Evidence for the pathway: by sequence model
Member: Bifunctional protein FolD 1, gene folD1 (mlr6508), UniProt Q989A7, EC 1.5.1.5, 3.5.4.9
  (6R)-5,10-methylene-5,6,7,8-tetrahydrofolate + NADP(+) = (6R)-5,10-methenyltetrahydrofolate + NADPH [RHEA:22812]
  (6R)-5,10-methenyltetrahydrofolate + H2O = (6R)-10-formyltetrahydrofolate + H(+) [RHEA:23700]
  Evidence for the pathway: by sequence model
Member: Bifunctional protein FolD 2, gene folD2 (mll6921), UniProt Q987T6, EC 1.5.1.5, 3.5.4.9
  (6R)-5,10-methylene-5,6,7,8-tetrahydrofolate + NADP(+) = (6R)-5,10-methenyltetrahydrofolate + NADPH [RHEA:22812]
  (6R)-5,10-methenyltetrahydrofolate + H2O = (6R)-10-formyltetrahydrofolate + H(+) [RHEA:23700]
  Evidence for the pathway: by sequence model
Member: Serine hydroxymethyltransferase 1, gene glyA1 (mlr8400), UniProt Q983B6, EC 2.1.2.1
  (6R)-5,10-methylene-5,6,7,8-tetrahydrofolate + glycine + H2O = (6S)-5,6,7,8-tetrahydrofolate + L-serine [RHEA:15481]
  Cofactors: pyridoxal 5'-phosphate
  Location: Cytoplasm
  Evidence for the pathway: by sequence model
Member: Serine hydroxymethyltransferase 2, gene glyA2 (mlr6114), UniProt Q98A81, EC 2.1.2.1
  (6R)-5,10-methylene-5,6,7,8-tetrahydrofolate + glycine + H2O = (6S)-5,6,7,8-tetrahydrofolate + L-serine [RHEA:15481]
  Cofactors: pyridoxal 5'-phosphate
  Location: Cytoplasm
  Evidence for the pathway: by sequence model
